Glycerol uptake/efflux facilitator protein (FPS1, YLL043W, UniProt P23900)

Organism: Saccharomyces cerevisiae S288C
Location: Membrane; Multi-pass membrane protein (Probable)
General function: Involved in transporter activity
Specific function: Channel protein for glycerol. Has a role in both glycerol influx and efflux. Plays a role in osmoregulation:under osmotic stress the channel is apparently closed to allow accumulation of glycerol in the cell under hyperosmotic conditions

Metabolites:
Glycerol

Gene Ontology:
Component: intrinsic to membrane; integral to membrane; cell part; membrane; membrane part
Function: transporter activity
Process: transmembrane transport; establishment of localization; transport

References:
PMID 1648479, PMID 9169871, PMID 7729414, PMID 14562106, PMID 16847258, PMID 17330950, PMID 17563356, PMID 18407956